MNXR135237: D-Glucoside glucohydrolase

Reaction: D-glucose + ROH = D-Glucoside + H2O
Not balanced or not checked.
Compounds:
- D-glucose (MNXM1364061; chebi:4167), C6H12O6, charge 0, SMILES OC[C@H]1OC(O)[C@H](O)[C@@H](O)[C@@H]1O
- ROH (MNXM162349; keggC:C01335), H4O*, charge 0, SMILES [H]O[*]([H])([H])[H]
- D-Glucoside (MNXM731053; seedM:cpd01240), C6H11O6*, charge 0, SMILES [*]OC1O[C@H](CO)[C@@H](O)[C@H](O)[C@H]1O
- H2O (WATER; mnx:WATER), H2O, charge 0, SMILES [H]O[H]
EC numbers: 3.2.1.21 (beta-glucosidase)

The same reaction in each source database:
- ModelSEED rxn06403 (D-Glucoside glucohydrolase; R03527): H2O + D-Glucoside = D-Glucose + ROH
